Organism: Hahella chejuensis (strain KCTC 2396)

Member: Elongation factor P, gene efp (HCH_05399), UniProt Q2SBA6
  Location: Cytoplasm
  Function: Involved in peptide bond synthesis. Alleviates ribosome stalling that occurs when 3 or more consecutive Pro residues or the sequence PPG is present in a protein, possibly by augmenting the peptidyl transferase activity of the ribosome. Modification of Lys-34 is required for alleviation.
  Evidence for the pathway: by sequence model
Member: Elongation factor protein EfpL, gene efpL (HCH_00211), UniProt Q2SQE7
  Location: Cytoplasm
  Function: Involved in peptide bond synthesis. Alleviates ribosome stalling at di-proline-containing sequences; in rare cases stalled nascent peptides lacking di-Pro can also be rescued.
  Evidence for the pathway: by sequence model

Pathway: polypeptide chain elongation (protein biosynthesis) in Hahella chejuensis (strain KCTC 2396).
